Prostaglandin and Leukotriene metabolism ( Prostaglandin and Leukotriene metabolism )
Source: INOH, through Pathway Commons. Organism: Homo sapiens.
Genes (22): AKR1C3, ALOX12, ALOX15, ALOX15B, ALOX5, CBR1, CBR3, CYP4F2, CYP4F3, GGT1, GGT5, GGTLC2, HPGDS, LTA4H, LTC4S, PTGDS, PTGES, PTGES2, PTGIS, PTGS1, PTGS2, TBXAS1
Small molecules (21): 11-epi-prostaglandin F2alpha; 12(S)-HPETE; 15(S)-HPETE; 20-hydroxy-leukotriene B4; 5(S)-HPETE; Dinoprost; L-glutamic acid; Leucotriene B4; Prostaglandin F2; acceptor; arachidonic acid; glutathione; hydrogen donor; leukotriene A4; leukotriene C4; leukotriene D4; prostaglandin D2; prostaglandin G2; prostaglandin H2; prostaglandin I2; thromboxane A2
These relations were computed from reaction records, so a cited paper may support only one of the underlying steps. Where INOH names a whole class, such as kinases, every member is listed, tested or not.

Relations between its molecules:
Leucotriene B4 is consumed under control of CYP4F2, CYP4F3.
prostaglandin H2 is consumed under control of HPGDS [PMID 11672424, 12627223]; PTGDS [PMID 20667974]; PTGES, PTGES2 [PMID 10922363, 12835322, 18682561]; PTGIS [PMID 15115769, 17641676]; TBXAS1 [PMID 7925341, 11297515, 11465543, 18264100].
prostaglandin D2 is consumed under control of AKR1C3 [PMID 3862115, 15047184, 19010312, 19997560, 20036328].
5(S)-HPETE is consumed under control of ALOX5 [PMID 3006030, 3118366, 3164719].
leukotriene A4 is consumed under control of LTA4H [PMID 2995393, 6490615]; LTC4S [PMID 7937884, 8052639].
arachidonic acid is consumed under control of ALOX12 [PMID 17027136]; ALOX15B; ALOX15 [PMID 8305483, 23872364]; ALOX5 [PMID 18295198, 18951527, 30258081]; PTGS1 [PMID 9266823, 10718109, 12538810, 12545150, 16141368, 20933508]; PTGS2 [PMID 8621535, 9266823, 10718109, 12538810, 18297109, 21857970 and 1 more].
glutathione is consumed under control of LTC4S.
leukotriene C4 is consumed under control of GGT1, GGT5 [PMID 6122208, 21447318]; GGTLC2.
hydrogen donor is consumed under control of PTGS1 [PMID 1907252]; PTGS2 [PMID 7568157, 12391014, 15753205, 16373578].
prostaglandin G2 is consumed under control of PTGS1, PTGS2 [PMID 1380156, 4514999, 7947975, 9139685].
Leucotriene B4 is used to produce 20-hydroxy-leukotriene B4.
prostaglandin H2 is used to produce prostaglandin I2 [PMID 15115769, 17641676]; prostaglandin D2 [PMID 11672424, 12627223, 20667974]; thromboxane A2 [PMID 7925341, 11465543].
prostaglandin D2 is used to produce 11-epi-prostaglandin F2alpha [PMID 3862115, 15047184].
5(S)-HPETE is used to produce leukotriene A4 [PMID 3006030, 3118366, 3164719].
leukotriene A4 is used to produce Leucotriene B4; leukotriene C4 [PMID 7937884, 8052639].
arachidonic acid is used to produce 12(S)-HPETE, 15(S)-HPETE, 5(S)-HPETE, acceptor, prostaglandin G2.
glutathione is used to produce leukotriene C4.
leukotriene C4 is used to produce L-glutamic acid; leukotriene D4 [PMID 6122208, 21447318].
hydrogen donor is used to produce acceptor [PMID 3107223, 3931955, 6406469, 9378846, 10027795, 11050152 and 4 more]; prostaglandin G2, prostaglandin H2.
prostaglandin G2 is used to produce acceptor; prostaglandin H2 [PMID 1380156, 4514999, 7947975, 9139685].
AKR1C3 controls production of 11-epi-prostaglandin F2alpha [PMID 3862115, 15047184].
ALOX12 controls production of 12(S)-HPETE [PMID 2217179, 2318885, 2377602, 8334154].
Each of ALOX15, ALOX15B controls production of 15(S)-HPETE [PMID 1662607, 8334154, 11839751, 17662651, 18570379].
ALOX5 controls production of 5(S)-HPETE, leukotriene A4 [PMID 3006030, 3118366, 3164719].
Each of CBR1, CBR3 controls production of Dinoprost, Prostaglandin F2.
Each of CYP4F2, CYP4F3 controls production of 20-hydroxy-leukotriene B4 [PMID 9539102, 9799565].
GGT1 controls production of L-glutamic acid; leukotriene D4 [PMID 6122208, 21447318].
GGT5 controls production of L-glutamic acid; leukotriene D4 [PMID 6120203, 6122208, 18357468, 18357469, 21447318].
GGTLC2 controls production of L-glutamic acid, leukotriene D4.
HPGDS controls production of prostaglandin D2 [PMID 11672424, 12627223].
LTA4H controls production of Leucotriene B4.
LTC4S controls production of leukotriene C4 [PMID 7937884, 8052639, 10666225].
PTGDS controls production of prostaglandin D2 [PMID 20667974].
PTGIS controls production of prostaglandin I2 [PMID 15115769, 17641676].
PTGS1 controls production of acceptor [PMID 1907252]; prostaglandin H2 [PMID 1380156, 4514999, 7947975, 9139685]; prostaglandin G2 [PMID 4521806, 4776443].
PTGS2 controls production of acceptor [PMID 7568157, 12391014, 15753205, 16373578]; prostaglandin H2 [PMID 1380156, 4514999, 7947975, 9139685]; prostaglandin G2 [PMID 4521806, 4776443].
TBXAS1 controls production of thromboxane A2 [PMID 7925341, 11465543].
leukotriene A4 reacts with glutathione.
arachidonic acid reacts with hydrogen donor.
hydrogen donor reacts with prostaglandin G2.